Organism: Xenopus laevis

Steps in order:

Reaction 1: Binding
Inputs: FGF8 (FGF-8) [extracellular region] + FGFR1 (fgfr1.S) [integral component of plasma membrane]
Outputs: FGF8:FGFR1 {form 2} [plasma membrane]
Where:
  FGF8:FGFR1 {form 2} = complex of FGF8 (FGF-8), FGFR1 (fgfr1.S)
References, PMID: 15082862, 16111545, 15689573
Leads to: step 2

Reaction 2: Binding
Inputs: FGF8:FGFR1 {form 2} + FGF8:FGFR1 {form 2}
Outputs: FGF8:FGFR1 dimer
Location: plasma membrane
Where:
  FGF8:FGFR1 dimer = complex of FGF8:FGFR1 {form 2}, FGF8:FGFR1 {form 2}
References, PMID: 15082862, 16111545, 15689573
Leads to: step 3

Reaction 3: Autophosphorylation
Inputs: FGF8:FGFR1 {form 2}
Outputs: FGF8:FGFR1_p {form 2}
Location: plasma membrane
Where:
  FGF8:FGFR1_p {form 2} = complex of FGFR1_p (fgfr1.S) {phosphorylated}, FGF8 (FGF-8)
References, PMID: 15689573
Leads to: step 4

Reaction 4: Binding
Inputs: FGF8:FGFR1_p {form 2} [plasma membrane] + FRS2 (xFRS2) [plasma membrane (extrinsic to internal side of plasma membrane)]
Outputs: (FGF8:FGFR1_p):FRS2 {form 2} [plasma membrane]
Where:
  (FGF8:FGFR1_p):FRS2 {form 2} = complex of FRS2 (xFRS2), FGF8:FGFR1_p {form 2}
References, PMID: 15082862, 15689573
Leads to: step 5

Reaction 5: Phosphorylation
Inputs: FRS2 (xFRS2)
Outputs: FRS2_p (xFRS2) {phosphorylated}
Location: plasma membrane (extrinsic to internal side of plasma membrane)
Enzyme or catalyst: FGFR1_p (fgfr1.S) {phosphorylated} [integral component of plasma membrane]
References, PMID: 15082862, 15689573
Leads to: step 7

Reaction 6: Binding
Inputs: Sos + Grb2 (grb2.L)
Outputs: Grb2:Sos {form 2}
Location: plasma membrane (extrinsic to internal side of plasma membrane)
Where:
  Sos: any of SOS1, SOS2
  Grb2:Sos {form 2} = complex of Grb2 (grb2.L), Sos
References, PMID: 15082862, 15689573
Leads to: step 7

Reaction 7: Binding
Inputs: FRS2_p (xFRS2) {phosphorylated} + Grb2:Sos {form 2}
Outputs: (Grb2:Sos):FRS2_p {form 2}
Location: plasma membrane (extrinsic to internal side of plasma membrane)
Where:
  (Grb2:Sos):FRS2_p {form 2} = complex of Grb2:Sos {form 2}, FRS2_p (xFRS2) {phosphorylated}
References, PMID: 15082862, 15689573
Leads to: step 8

Reaction 8: Binding
Inputs: Sos + Ras
Outputs: Sos:RAS
Location: plasma membrane (extrinsic to internal side of plasma membrane)
Where:
  Ras: any of KRAS, HRAS, NRAS
  Sos:RAS = complex of Sos, Ras
References, PMID: 15082862
Leads to: step 9

Reaction 9: Gdp-gtp exchange
Inputs: Ras:GDP {form 1}
Outputs: Ras:GTP {form 1}
Location: plasma membrane (extrinsic to internal side of plasma membrane)
Regulated by: Sos
Where:
  Ras:GDP {form 1} = complex of Ras, GDP
  Ras:GTP {form 1} = complex of GTP, Ras
References, PMID: 15082862, 15689573
Leads to: step 10

Reaction 10: Activation
Inputs: Raf
Outputs: Raf
Location: cytosol
Regulated by: Ras:GTP {form 1} [plasma membrane (extrinsic to internal side of plasma membrane)]
Where:
  Raf: any of RAF1, BRAF, ARAF
References, PMID: 11399424, 15689573

Reaction 11: Binding
Inputs: FGF8 target gene {form 2} + ETS_p
Outputs: ETS_p:responsive element
Location: nucleus
Where:
  FGF8 target gene {form 2} = complex of cording region (IMR_0001829) (DNA), responsive element (IGS_0000028) (DNA)
  ETS_p: any of ELK4, ETS1, SPI1, ELK3, ETV6, ETV5, ETS2, ELK1, FLI1, ERG
  ETS_p:responsive element = complex of ETS_p, FGF8 target gene {form 2}
References, PMID: 15082862

Genes (sub-pathways included) (4): FGF-8, fgfr1.S, grb2.L, xFRS2
Homo sapiens genes: ARAF, BRAF, DUSP6, ELK1, ELK3, ELK4, ERG, ETS1, ETS2, ETV5, ETV6, FLI1, HRAS, IGS_0000028, IGS_0000040, IMR_0001829, KRAS, MAP2K1, MAP2K2, MAPK1, MAPK3, NRAS, RAF1, SOS1, SOS2, SPI1, SPRY1

Pathway: FGF8 signaling pathway(Xenopus) ( FGF signaling pathway )
INOH (Pathway Commons 12) MI0035523

Child pathways:
- ERK cascade ( FGF signaling pathway ) (followed by: )
- Negative feedback regulation of FGF8 signaling by Sprouty1 (Xenopus) ( FGF signaling pathway )
- Negative feedback regulation of FGF8 signaling by Mkp3 (Xenopus) ( FGF signaling pathway )

References, PMID: 15082862